A KEGG ortholog group

Reactions catalysed:
- Acetaldehyde + NADP+ + H2O <=> Acetate + NADPH + H+ (R00711)
- 3-Aminopropanal + NAD+ + H2O <=> beta-Alanine + NADH + H+ (R00904)
- Phenylacetaldehyde + NAD+ + H2O <=> Phenylacetic acid + NADH + H+ (R02536)
- Phenylacetaldehyde + NADP+ + H2O <=> Phenylacetic acid + NADPH + H+ (R02537)
- 4-Hydroxyphenylacetaldehyde + NAD+ + H2O <=> 4-Hydroxyphenylacetate + NADH + H+ (R02695)
- 4-Hydroxyphenylacetaldehyde + NADP+ + H2O <=> 4-Hydroxyphenylacetate + NADPH + H+ (R02697)
- 3,4-Dihydroxyphenylacetaldehyde + NAD+ + H2O <=> 3,4-Dihydroxyphenylacetate + NADH + H+ (R03300)
- 3,4-Dihydroxyphenylacetaldehyde + NADP+ + H2O <=> 3,4-Dihydroxyphenylacetate + NADPH + H+ (R03302)
- 3,4-Dihydroxymandelaldehyde + NAD+ + H2O <=> 3,4-Dihydroxymandelate + NADH + H+ (R04882)
- 3,4-Dihydroxymandelaldehyde + NADP+ + H2O <=> 3,4-Dihydroxymandelate + NADPH + H+ (R04883)
- 3-Methoxy-4-hydroxyphenylacetaldehyde + NAD+ + H2O <=> Homovanillate + NADH + H+ (R04888)
- 3-Methoxy-4-hydroxyphenylacetaldehyde + NADP+ + H2O <=> Homovanillate + NADPH + H+ (R04889)
- 3-Methoxy-4-hydroxyphenylglycolaldehyde + NAD+ + H2O <=> 3-Methoxy-4-hydroxymandelate + NADH + H+ (R04891)
- 3-Methoxy-4-hydroxyphenylglycolaldehyde + NADP+ + H2O <=> 3-Methoxy-4-hydroxymandelate + NADPH + H+ (R04892)
- Methylimidazole acetaldehyde + NAD+ + H2O <=> Methylimidazoleacetic acid + NADH + H+ (R04996)
- Chloral hydrate + NAD+ <=> Trichloroacetate + NADH + H+ (R07104)
- Aldophosphamide + NAD+ + H2O <=> Carboxyphosphamide + NADH + H+ (R08282)
- Aldophosphamide + NADP+ + H2O <=> Carboxyphosphamide + NADPH + H+ (R08283)
- 3-Carbamoyl-2-phenylpropionaldehyde + NAD+ + H2O <=> 3-Carbamoyl-2-phenylpropionic acid + NADH + H+ (R08307)

Pathways:
- Glycolysis / Gluconeogenesis (map00010)
- Histidine metabolism (map00340)
- Tyrosine metabolism (map00350)
- Phenylalanine metabolism (map00360)
- beta-Alanine metabolism (map00410)
- Metabolism of xenobiotics by cytochrome P450 (map00980)
- Drug metabolism - cytochrome P450 (map00982)
- Metabolic pathways (map01100)
- Biosynthesis of secondary metabolites (map01110)
- Microbial metabolism in diverse environments (map01120)

Functional classification:
- Enzymes > 1. Oxidoreductases > 1.2  Acting on the aldehyde or oxo group of donors > 1.2.1  With NAD+ or NADP+ as acceptor > 1.2.1.5  aldehyde dehydrogenase [NAD(P)+]

Name of this ortholog: aldehyde dehydrogenase (NAD(P)+)
KEGG ortholog K00129
Symbol: ALDH3
EC: 1.2.1.5

Genes in model organisms:
- Homo sapiens (human): ALDH3A1, ALDH1A3, ALDH3B1, ALDH3B2
- Mus musculus (house mouse): Aldh3a1, Aldh3b2, Aldh3b1, Aldh3b3
- Drosophila melanogaster (fruit fly): Aldh-III
- Rattus norvegicus (rat): Aldh3b2-ps1, Aldh3b2l1, Aldh3b3l-ps1, Aldh3a1, Aldh3b1, Aldh3b3, Aldh3b2
- Danio rerio (zebrafish): aldh3b1, aldh3b4

Cross-references:
- COG: COG1012
- GO: 0004030

References:
- Hsu LC et al. Human stomach aldehyde dehydrogenase cDNA and genomic cloning, primary structure, and expression in Escherichia coli. J Biol Chem 267:3030-7 (1992) PMID:1737758
- Marchitti SA et al. Expression and initial characterization of human ALDH3B1. Biochem Biophys Res Commun 356:792-8 (2007) doi:10.1016/j.bbrc.2007.03.046
- Yoshida A et al. Human aldehyde dehydrogenase gene family. Eur J Biochem 251:549-57 (1998) PMID:9490025
